# Dapk1

Organism: Mus musculus
Source: iPTMnet
Note: the organism is that of the substrates

Substrates (phosphorylation sites) (1):
- Dapk1 (death associated protein kinase 1): S308 (UniProt); PMID 15729359
